Organism: Homo sapiens

Regulation collected from pathway and interaction resources:
1. TP53 (Cellular tumor antigen p53) induces transcription of [this gene product] [TransmiR; PMID 20308559, 20833636]
2. HIF1A (Hypoxia-inducible factor 1-alpha) induces transcription of [this gene product] [TransmiR; PMID 23426184]
3. LIN28A (Protein lin-28 homolog A) represses transcription of [this gene product] [TransmiR; PMID 19703396]
4. PPARA (Peroxisome proliferator-activated receptor alpha) regulates transcription of [this gene product] [TransmiR; PMID 25522185]
5. SREBF1 (Sterol regulatory element-binding protein 1) regulates transcription of [this gene product] [TransmiR; PMID 25522185]
6. ZEB1 (Zinc finger E-box-binding homeobox 1) represses transcription of [this gene product] [TransmiR; PMID 22908280]
7. ZEB2 (Zinc finger E-box-binding homeobox 2) represses transcription of [this gene product] [TransmiR; PMID 22908280]

Target: hsa-miR-107
Identifier: MIMAT0000104